SynGO synapse annotation of Gnai2
Organism: Mus musculus
Type: Gene Ontology causal activity model
Rationale: Authors generated transgenic mice that express a constitutively active form of Gαi2 (GNAI2) to test which of the effects of mGluR2 (GRM2) on mossy fiber synaptic plasticity can be accounted for by signaling mechanisms involving inhibitory Gα subunits. Figure 2a-c: Constitutively active Gαi2 expression does not alter synaptic input-output relations or paired-pulse facilitation at mossy fiber-CA3 synapses. Constitutively active Gαi2 in mossy fiber-CA3 synapses; - occludes transient suppression of synaptic transmission by mGluR2 Activation (Fig. 2c-d) - enhances LTD (Fig. 3a) - rescues the LTD deficit caused by mGluR2 blockade (Fig. 3b) - inhibits induction of LTP (Fig. 3c) Authors summarised these results in the abstract as follows; "mGluR2 participates in at least three types of mossy fiber synaptic plasticity, (i) transient suppression of synaptic transmission, (ii) long-term depression (LTD), and (iii) inhibition of long-term potentiation (LTP), and we find that inhibitory Gα signaling is sufficient to account for the actions of mGluR2 in each. The fact that constitutively active Gαi2 occludes the transient suppression of synaptic transmission by mGluR2, while enhancing LTD, suggests further that these two forms of plasticity are expressed via different mechanisms.". Experimental description: Result section: "We generated transgenic mice that express a constitutively active form of Gαi2 to test ..."

Annotated activities:
1. activity of Gnai2 [PMID 16606834]
   part of: modulation of chemical synaptic transmission (occurs in hippocampal mossy fiber to CA3 synapse) [PMID 16606834]

Gene products: Gnai2